hsa-miR-4722-5p
Homo sapiens, miRTarBase

Content: experimentally tested microRNA to target interactions; genes are those of the organism named

Repressed targets with strong evidence (1):
- SNCG (synuclein gamma): Luciferase reporter assay, qRT-PCR, Western blot (site UAAAACUUGAGCCCACUCCUGCN); PMID 24040069

Weak evidence from HITS-CLIP, PMID 19536157 (6):
CCNQ, FOSL2, IREB2, TRAF2, YWHAZ, ZNF555

Weak evidence from HITS-CLIP, PMID 21572407 (1):
SMIM19

Weak evidence from HITS-CLIP, PMID 22927820 (4):
- EIF2AK2 (eukaryotic translation initiation factor 2 alpha kinase 2)
- SPRED1 (sprouty related EVH1 domain containing 1)
- SYT15 (synaptotagmin 15)
- TFDP2 (transcription factor Dp-2)

Weak evidence from HITS-CLIP, PMID 23313552 (102):
MICA, MYADM, WSB1, CENPM, GLUL, AS3MT, NHLRC2, AP1S3, NEK9, SINHCAF, MSL2, GPKOW, SCNM1, CAV1, TMED4, SLC25A32, PSMC4, ZSWIM1, MICOS10, DCUN1D5, RNASEH2B, GPRC5A, NDUFS5, GABPB1, IFNAR2,
ZNF566, ALG10B, ZBTB8B, CD209, SCD, CAMLG, BPNT1, GSTCD, PARP2, MOB3A, SLC10A6, SPAST, SLC60A1, MSANTD4, ZNF562, UMPS, QDPR, GDPD5, PER2, CYCS, MXRA7, ACOT2, PLEKHG2, PDP2, RGS9BP,
EIF2S3, SHOC2, PAK1IP1, TES, ZNF99, SIKE1, CDC73, WDR73, RPS27A, ZNF695, BCL2L15, EIF3L, ANKRD40, ADAT1, SLC36A2, SLC24A4, GNL3L, IKBKG, RPL37A, SCARF1, DARS2, NPR1, MRNIP, CCDC120, PURB,
CPE, STEEP1, SFT2D2, POPDC1, GNS, DTD2, SIRAL2, TCF23, C5AR2, MYH9, ERN1, C1orf174, CACNG8, C3, PACS2, NOTO, TSPYL1, POLR1E, APOL6, TPM3, CRIPT, CYB561, MRPS30, TM9SF3, C6orf141,
DHODH, SOAT1

Weak evidence from HITS-CLIP, PMID 23706177 (10):
- ABCA2 (ATP binding cassette subfamily A member 2)
- AGXT2 (alanine--glyoxylate aminotransferase 2)
- CASP8 (caspase 8)
- GTF3C6 (general transcription factor IIIC subunit 6)
- PGPEP1 (pyroglutamyl-peptidase I)
- PPP1R15B (protein phosphatase 1 regulatory subunit 15B)
- PSD4 (pleckstrin and Sec7 domain containing 4)
- SLC15A1 (solute carrier family 15 member 1)
- SNRPD1 (small nuclear ribonucleoprotein D1 polypeptide)
- ZNF638 (zinc finger protein 638)

Weak evidence from HITS-CLIP, PMID 23824327 (99):
- ABHD17B (abhydrolase domain containing 17B, depalmitoylase)
- AFG2A (AAA ATPase AFG2A)
- AGBL5 (AGBL carboxypeptidase 5)
- ANP32E (acidic nuclear phosphoprotein 32 family member E)
- AQP6 (aquaporin 6)
- ARSA (arylsulfatase A)
- ARSK (arylsulfatase family member K)
- BLOC1S3 (biogenesis of lysosomal organelles complex 1 subunit 3)
- BRIX1 (biogenesis of ribosomes BRX1)
- BROX (BRO1 domain and CAAX motif containing)
- CARD6 (caspase recruitment domain family member 6)
- CASP16P (caspase 16, pseudogene)
- CCDC68 (coiled-coil domain containing 68)
- CCDC77 (coiled-coil domain containing 77)
- CDK19 (cyclin dependent kinase 19)
- CDKAL1 (CDKAL1 threonylcarbamoyladenosine tRNA methylthiotransferase)
- CENPN (centromere protein N)
- CLPB (ClpB family mitochondrial disaggregase)
- CRKL (CRK like proto-oncogene, adaptor protein)
- DCTN6 (dynactin subunit 6)
- EVC2 (EvC ciliary complex subunit 2)
- FBXW2 (F-box and WD repeat domain containing 2)
- FUT2 (fucosyltransferase 2 (H blood group))
- GPR75 (G protein-coupled receptor 75)
- GRSF1 (G-rich RNA sequence binding factor 1)
- HUS1 (HUS1 checkpoint clamp component)
- IPCEF1 (interaction protein for cytohesin exchange factors 1)
- IRGQ (immunity related GTPase Q)
- KCNJ11 (potassium inwardly rectifying channel subfamily J member 11)
- KLHL23 (kelch like family member 23)
- LINC00598 (long independently transcribed non-coding RNA 598)
- LIPC (lipase C, hepatic type)
- LY6G5B (lymphocyte antigen 6 family member G5B)
- LZIC (leucine zipper and CTNNBIP1 domain containing)
- MAK (male germ cell associated kinase)
- MANSC1 (MANSC domain containing 1)
- MBL2 (mannose binding lectin 2)
- MIDEAS (mitotic deacetylase associated SANT domain protein)
- MPHOSPH8 (M-phase phosphoprotein 8)
- MPPE1 (metallophosphoesterase 1)
- MRPL49 (mitochondrial ribosomal protein L49)
- MRPS16 (mitochondrial ribosomal protein S16)
- MUC20 (mucin 20, cell surface associated)
- NDRG3 (NDRG family member 3)
- NMUR1 (neuromedin U receptor 1)
- NR2F6 (nuclear receptor subfamily 2 group F member 6)
- NRXN3 (neurexin 3)
- NUP85 (nucleoporin 85)
- OGFRL1 (opioid growth factor receptor like 1)
- OLFML2A (olfactomedin like 2A)
- PATJ (PATJ crumbs cell polarity complex component)
- PCDHA6 (protocadherin alpha 6)
- PDPN (podoplanin)
- PGAM5 (PGAM family member 5, mitochondrial serine/threonine protein phosphatase)
- PLCE1 (phospholipase C epsilon 1)
- POLR1G (RNA polymerase I subunit G)
- PPEF2 (protein phosphatase with EF-hand domain 2)
- PRRG4 (proline rich and Gla domain 4)
- RABAC1 (Rab acceptor 1)
- RPH3AL (rabphilin 3A like (without C2 domains))
- RPL28 (ribosomal protein L28)
- RPP38-DT (RPP38 divergent transcript)
- RRM2 (ribonucleotide reductase regulatory subunit M2)
- SHOX (SHOX homeobox)
- SLC16A4 (solute carrier family 16 member 4)
- SLC29A4 (solute carrier family 29 member 4)
- SLC30A6 (solute carrier family 30 member 6)
- SMAD9 (SMAD family member 9)
- SNX27 (sorting nexin 27)
- STK40 (serine/threonine kinase 40)
- STX7 (syntaxin 7)
- SYNJ2BP (synaptojanin 2 binding protein)
- TBC1D19 (TBC1 domain family member 19)
- TEAD3 (TEA domain transcription factor 3)
- THAP1 (THAP domain containing 1)
- TMEM59 (transmembrane protein 59)
- TNPO3 (transportin 3)
- TRAF1 (TNF receptor associated factor 1)
- TRAPPC2 (trafficking protein particle complex subunit 2)
- TRPM7 (transient receptor potential cation channel subfamily M member 7)
- TVP23C (trans-golgi network vesicle protein 23 homolog C)
- UBXN2B (UBX domain protein 2B)
- UGGT1 (UDP-glucose glycoprotein glucosyltransferase 1)
- UTP15 (UTP15 small subunit processome component)
- ZC3H8 (zinc finger CCCH-type containing 8)
- ZNF43 (zinc finger protein 43)
- ZNF500 (zinc finger protein 500)
- ZNF581 (zinc finger protein 581)
- ZNF583 (zinc finger protein 583)
- ZNF607 (zinc finger protein 607)
- ZNF623 (zinc finger protein 623)
- ZNF665 (zinc finger protein 665)
- ZNF674 (zinc finger protein 674)
- ZNF681 (zinc finger protein 681)
- ZNF749 (zinc finger protein 749)
- ZNF766 (zinc finger protein 766)
- ZNF770 (zinc finger protein 770)
- ZNF783 (zinc finger protein 783)
- ZNF891 (zinc finger protein 891)

Weak evidence from HITS-CLIP, PMID 24906430 (1):
- NOP14 (NOP14 nucleolar protein)

Weak evidence from HITS-CLIP, PMID 27418678 (5):
- CASTOR2 (cytosolic arginine sensor for mTORC1 subunit 2)
- CERS4 (ceramide synthase 4)
- LPP (LIM domain containing preferred translocation partner in lipoma)
- SLC25A53 (solute carrier family 25 member 53)
- STX4 (syntaxin 4)

Weak evidence from HITS-CLIP, PMID 28735896 (2):
MYH15 SEMA6D

Weak evidence from PAR-CLIP, PMID 20371350 (7):
- ALKBH5 (alkB homolog 5, RNA demethylase)
- CMTM4 (CKLF like MARVEL transmembrane domain containing 4)
- CREBZF (CREB/ATF bZIP transcription factor)
- G3BP1 (G3BP stress granule assembly factor 1)
- MIMS1 (mitochondrial inner membrane structural 1)
- PTBP1 (polypyrimidine tract binding protein 1)
- PUS3 (pseudouridine synthase 3)

Weak evidence from PAR-CLIP, PMID 21572407 (18):
- ADH4 (alcohol dehydrogenase 4 (class II), pi polypeptide)
- AHCYL2 (adenosylhomocysteinase like 2)
- ARHGAP1 (Rho GTPase activating protein 1)
- BLOC1S6 (biogenesis of lysosomal organelles complex 1 subunit 6)
- CBY3 (chibby family member 3)
- CHAC1 (ChaC glutathione specific gamma-glutamylcyclotransferase 1)
- CTTNBP2NL (CTTNBP2 N-terminal like)
- ENOX2 (ecto-NOX disulfide-thiol exchanger 2)
- MRE11 (MRE11 double strand break repair nuclease)
- MRI1 (methylthioribose-1-phosphate isomerase 1)
- ORC4 (origin recognition complex subunit 4)
- RBM38 (RNA binding motif protein 38)
- RPS6KA3 (ribosomal protein S6 kinase A3)
- SLC25A44 (solute carrier family 25 member 44)
- SLC2A5 (solute carrier family 2 member 5)
- STK11IP (serine/threonine kinase 11 interacting protein)
- ZNF507 (zinc finger protein 507)
- ZNF805 (zinc finger protein 805)

Weak evidence from PAR-CLIP, PMID 22012620 (4):
KREMEN1, CDK18, TEAD1, SNX29

Weak evidence from PAR-CLIP, PMID 22100165 (7):
- MXI1 (MAX interactor 1, dimerization protein)
- LINC02910 (long intergenic non-protein coding RNA 2910)
- SLC25A43 (solute carrier family 25 member 43)
- GJB1 (gap junction protein beta 1)
- ADH5 (alcohol dehydrogenase 5 (class III), chi polypeptide)
- ACAP2 (ArfGAP with coiled-coil, ankyrin repeat and PH domains 2)
- B4GALT7 (beta-1,4-galactosyltransferase 7)

Weak evidence from PAR-CLIP, PMID 22291592 (3):
- BTRC (beta-transducin repeat containing E3 ubiquitin protein ligase)
- BAZ2A (bromodomain adjacent to zinc finger domain 2A)
- GRK1 (G protein-coupled receptor kinase 1)

Weak evidence from PAR-CLIP, PMID 23446348 (15):
- FAM168A (family with sequence similarity 168 member A)
- UBXN2A (UBX domain protein 2A)
- PRIM1 (DNA primase subunit 1)
- SLC25A45 (solute carrier family 25 member 45)
- USP46 (ubiquitin specific peptidase 46)
- ZNF141 (zinc finger protein 141)
- SYTL3 (synaptotagmin like 3)
- STMP1 (short transmembrane mitochondrial protein 1)
- CLMB (calcimembrin)
- HACD2 (3-hydroxyacyl-CoA dehydratase 2)
- CDC14B (cell division cycle 14B)
- MIXL1 (Mix paired-like homeobox)
- TIAL1 (TIA1 cytotoxic granule associated RNA binding protein like 1)
- CBS (cystathionine beta-synthase)
- VPS26C (VPS26 endosomal protein sorting factor C)

Weak evidence from PAR-CLIP, PMID 23592263 (162):
ADAR, ADD2, AGAP9, AGO2, AGO3, ALG9, ALOX15, APAF1, APC2, ASB16, ASB6, ASPH, ATP13A4, ATP6V0A2, B3GALNT2, BACC1, BPTF, BTD, C10orf71, CAD, CASKIN1, CCDC117, CCDC125, CCL16, CLCN5,
CS, CYP8B1, DDX52, DLGAP4, EGF, EIF4EBP1, ERGIC2, FADS1, FBXO44, FEM1A, FN3KRP, FNDC3B, GABRR2, GBA2, GDE1, GID4, GTPBP10, GXYLT2, HAAO, HASPIN, HAVCR1, HDLBP, HECTD3, HEYL, HIF3A,
HRNR, HSD11B1L, HSD3B7, IL17RB, IQSEC2, KIF5A, KLF13, KLF2, LAX1, LIX1L, LMBR1L, LRTM2, MARK2, MFRP, MGRN1, MIDN, MLH1, MLXIP, MPLKIP, MSANTD2, MTFMT, MTMR10, MTRF1L, NCBP3, NF2,
NOA1, NPEPPS, NPY4R, PACSIN2, PANK2, PARD6B, PCDHB11, PERP, PHF12, PIM2, PITPNM3, PLLP, PNPLA6, PPM1L, PRDX5, PRSS45P, PSMD11, PTBP2, PTGES3L, RAB2A, RAB36, RABL2A, RABL2B, RAP2B, RECK,
RHOA, RNF20, RNF38, RPRM, RUBCN, SDE2, SFMBT2, SGPP2, SH3BP4, SHISA6, SLC19A3, SLC25A34, SLC29A1, SLC35E3, SLC35F1, SLC35F6, SLC71A2, SNAP23, SNRPD3, SNX22, SPN, SREBF2, SSBP2, TANGO2, TASOR,
TBX20, TCEA3, TIPIN, TMED10, TMEM109, TMEM184C, TMEM239, TNRC6B, TOR1AIP2, TRIB3, TRMT6, TRPV2, TXLNA, TXNDC16, UCK2, UPK2, VPS33A, VPS35, WASL, WNT7B, ZC3H6, ZFP69B, ZMYM1, ZNF101, ZNF444,
ZNF490, ZNF527, ZNF585B, ZNF639, ZNF669, ZNF69, ZNF710, ZNF786, ZNF788P, ZNF844, ZNRF3, ZSCAN25

Weak evidence from PAR-CLIP, PMID 24398324 (8):
- SNTN (sentan, cilia apical structure protein)
- NCOA3 (nuclear receptor coactivator 3)
- PISD (phosphatidylserine decarboxylase)
- KRT8 (keratin 8)
- GIGYF1 (GRB10 interacting GYF protein 1)
- ABCF2 (ATP binding cassette subfamily F member 2)
- DCP2 (decapping mRNA 2)
- BLTP1 (bridge-like lipid transfer protein family member 1)

Weak evidence from PAR-CLIP, PMID 26701625 (56):
- CLU (clusterin)
- AHDC1 (AT-hook DNA binding motif containing 1)
- SNAPC3 (small nuclear RNA activating complex polypeptide 3)
- DDR1 (discoidin domain receptor tyrosine kinase 1)
- REXO1 (RNA exonuclease 1 homolog)
- LASP1 (LIM and SH3 protein 1)
- BCL2L2-PABPN1 (BCL2L2-PABPN1 readthrough)
- SLC7A5 (solute carrier family 7 member 5)
- KMT2B (lysine methyltransferase 2B)
- NCS1 (neuronal calcium sensor 1)
- AMH (anti-Mullerian hormone)
- AP2M1 (adaptor related protein complex 2 subunit mu 1)
- LUZP1 (leucine zipper protein 1)
- NPTXR (neuronal pentraxin receptor)
- LARP1 (La ribonucleoprotein 1, translational regulator)
- BBS5 (Bardet-Biedl syndrome 5)
- EHD2 (EH domain containing 2)
- NFIX (nuclear factor I X)
- TSKU (tsukushi, small leucine rich proteoglycan)
- CRCP (CGRP receptor component)
- FSCN1 (fascin actin-bundling protein 1)
- PIGW (phosphatidylinositol glycan anchor biosynthesis class W)
- EIF1AD (eukaryotic translation initiation factor 1A domain containing)
- SUPT4H1 (SPT4 homolog, DSIF elongation factor subunit)
- MCM5 (minichromosome maintenance complex component 5)
- TIFA (TRAF interacting protein with forkhead associated domain)
- PHACTR4 (phosphatase and actin regulator 4)
- KIAA0513 (KIAA0513)
- SLC39A11 (solute carrier family 39 member 11)
- SFN (stratifin)
- S100A16 (S100 calcium binding protein A16)
- KDM6B (lysine demethylase 6B)
- KLHDC10 (kelch domain containing 10)
- DR1 (down-regulator of transcription 1)
- MECP2 (methyl-CpG binding protein 2)
- ATP6V0E1 (ATPase H+ transporting V0 subunit e1)
- DLG5 (discs large MAGUK scaffold protein 5)
- CBX2 (chromobox 2)
- ARHGAP35 (Rho GTPase activating protein 35)
- H2AC11 (H2A clustered histone 11)
- R3HDM4 (R3H domain containing 4)
- KCNH2 (potassium voltage-gated channel subfamily H member 2)
- TERF2 (telomeric repeat binding factor 2)
- RUSF1 (RUS family member 1)
- NUDT8 (nudix hydrolase 8)
- HMGA1 (high mobility group AT-hook 1)
- MLF2 (myeloid leukemia factor 2)
- WSB2 (WD repeat and SOCS box containing 2)
- GPATCH3 (G-patch domain containing 3)
- PABPN1 (poly(A) binding protein nuclear 1)
- SPEN (spen family transcriptional repressor)
- NFIC (nuclear factor I C)
- GTF3C1 (general transcription factor IIIC subunit 1)
- PKM (pyruvate kinase M1/2)
- SCAMP4 (secretory carrier membrane protein 4)
- HOOK3 (hook microtubule tethering protein 3)

Weak evidence from PAR-CLIP, PMID 27292025 (84):
- IRAK2 (interleukin 1 receptor associated kinase 2)
- CORO7 (coronin 7)
- TEDDM1 (transmembrane epididymal protein 1)
- STEAP2 (STEAP2 metalloreductase)
- TMEM170A (transmembrane protein 170A)
- POLR1A (RNA polymerase I subunit A)
- NUDT7 (nudix hydrolase 7)
- SHMT1 (serine hydroxymethyltransferase 1)
- ZNF747 (zinc finger protein 747)
- GNE (glucosamine (UDP-N-acetyl)-2-epimerase/N-acetylmannosamine kinase)
- HOMEZ (homeobox and leucine zipper encoding)
- GJC1 (gap junction protein gamma 1)
- PTK6 (protein tyrosine kinase 6)
- PPP1R15A (protein phosphatase 1 regulatory subunit 15A)
- LETM1 (leucine zipper and EF-hand containing transmembrane protein 1)
- MED7 (mediator complex subunit 7)
- COTL1 (coactosin like F-actin binding protein 1)
- F2 (coagulation factor II, thrombin)
- CFL2 (cofilin 2)
- SH3RF2 (SH3 domain containing ring finger 2)
- NPFFR1 (neuropeptide FF receptor 1)
- SUSD1 (sushi domain containing 1)
- TBCCD1 (TBCC domain containing 1)
- ATOH8 (atonal bHLH transcription factor 8)
- SRSF7 (serine and arginine rich splicing factor 7)
- CHMP1B (charged multivesicular body protein 1B)
- RFLNB (refilin B)
- USP1 (ubiquitin specific peptidase 1)
- KRTAP9-6 (keratin associated protein 9-6)
- BRIP1 (BRCA1 interacting DNA helicase 1)
- PPIL4 (peptidylprolyl isomerase like 4)
- HSD17B13 (hydroxysteroid 17-beta dehydrogenase 13)
- ATM (ATM serine/threonine kinase)
- VAMP3 (vesicle associated membrane protein 3)
- TGS1 (trimethylguanosine synthase 1)
- SLC41A2 (solute carrier family 41 member 2)
- KBTBD12 (kelch repeat and BTB domain containing 12)
- TIMELESS (timeless circadian regulator)
- GPR37L1 (G protein-coupled receptor 37 like 1)
- DYNC1LI2 (dynein cytoplasmic 1 light intermediate chain 2)
- ZCCHC4 (zinc finger CCHC-type containing 4)
- TBC1D24 (TBC1 domain family member 24)
- POFUT2 (protein O-fucosyltransferase 2)
- KNL1 (kinetochore scaffold 1)
- SMU1 (SMU1 DNA replication regulator and spliceosomal factor)
- NUCB1 (nucleobindin 1)
- GGCX (gamma-glutamyl carboxylase)
- MCM9 (minichromosome maintenance 9 homologous recombination repair factor)
- GMPPB (GDP-mannose pyrophosphorylase B)
- ZNF440 (zinc finger protein 440)
- TTL (tubulin tyrosine ligase)
- SCD5 (stearoyl-CoA desaturase 5)
- PTGR2 (prostaglandin reductase 2)
- TSPAN14 (tetraspanin 14)
- BCKDK (branched chain keto acid dehydrogenase kinase)
- MISO1 (mitochondrial inner membrane subdomain organizer 1)
- MEIS1 (Meis homeobox 1)
- IHO1 (interactor of HORMAD1 1)
- ABCB7 (ATP binding cassette subfamily B member 7)
- ASPA (aspartoacylase)
- RAB11B (RAB11B, member RAS oncogene family)
- RDH13 (retinol dehydrogenase 13)
- HAUS3 (HAUS augmin like complex subunit 3)
- RNF125 (ring finger protein 125)
- WFDC8 (WAP four-disulfide core domain 8)
- ZNF124 (zinc finger protein 124)
- ULBP3 (UL16 binding protein 3)
- VCAM1 (vascular cell adhesion molecule 1)
- WT1 (WT1 transcription factor)
- ZSCAN22 (zinc finger and SCAN domain containing 22)
- UTP11 (UTP11 small subunit processome component)
- QSOX1 (quiescin sulfhydryl oxidase 1)
- FDXACB1 (ferredoxin-fold anticodon binding domain containing 1)
- KIF3A (kinesin family member 3A)
- BTLA (B and T lymphocyte associated)
- NT5DC3 (5'-nucleotidase domain containing 3)
- ARMH3 (armadillo like helical domain containing 3)
- QTRT2 (queuine tRNA-ribosyltransferase accessory subunit 2)
- DSN1 (DSN1 component of MIS12 kinetochore complex)
- MMS22L (MMS22 like, DNA repair protein)
- LPXN (leupaxin)
- FLCN (folliculin)
- RMDN1 (regulator of microtubule dynamics 1)
- FIBCD1 (fibrinogen C domain containing 1)
